CYP11A1
Type: protein
Organism: Homo sapiens
Identifier: P05108
Protein name: Cholesterol side-chain cleavage enzyme, mitochondrial

Targets:
1. CYP11A1 up-regulates the quantity of pregnenolone (small molecule) by chemical modification. PMID 33117906
2. CYP11A1 down-regulates the quantity of cholesterol (small molecule) by chemical modification. PMID 33117906